Hedgehog signaling pathway
Organism: Mus musculus. WikiPathways WP116.
This pathway was inferred from Homo sapiens pathway WP47(r20775)] with a 93% conversion rate.
Classified as: Hedgehog signaling pathway

The Hedgehog proteins are a family of secreted ligands that include sonic hedgehog, Indian hedgehog and desert hedgehog in humans. Binding of Hedgehog ligands to their receptors, Patched 1 and 2, prevents inhibition of a 7 transmembrane receptor called Smoothened. This leads to activation of GLI family of transcription factors (GLI1-3). Signaling through the Hedgehog pathway is essential for development of many tissues and organs. This pathway is highly conserved among metazoans. Aberrant activation of this pathway has been associated with a number of human malignancies including carcinoma of lung, esophagus, pancreas and prostate.

Source: NetPath http://www.netpath.org/pathways?path_id=NetPath_10

NetPath:10 ; cellmap:10 - Hedgehog Signaling Pathway
This cancer signaling pathway is available at Cancer Cell Map (http://cancer.cellmap.org) and NetPath (http://www.netpath.org) and is part of a collaborative project between the Computational Biology Center at Memorial Sloan-Kettering Cancer Center (http://cbio.mskcc.org), PandeyLab at Johns Hopkins University (http://pandeylab.igm.jhmi.edu) and Institute of Bioinformatics (http://www.ibioinformatics.org).  If you use this pathway, you must cite the Cancer Cell Map and NetPath websites until the pathway is published.

http://cancer.cellmap.org; http://www.netpath.org

Interactions:
- Smo -> Stk36
- Ptch1 -> Smo
- Ptch1 -> Ptch1 (dashed line)
- Cdc2a (Cdk1) -> CCNB1
- CCNB1 -> Cdc2a (Cdk1) (dashed line)
- Gli1 -> Gli1 (dashed line)
- Gli2 -> Gli2 (dashed line)
- Gli3 -> Gli3 (dashed line)
- Ski -> Gli3
- Ptch2 is linked to D
- Ptch2 -> Smo
- Ptch1 is linked to D
- CY->PM -> Rab23
- Rab23 -> Rab23 (dashed line)
- Sufu -> Sufu
- Sufu -> Sufu (dashed line)
- SAP18 -> Sufu
- SAP18 -> Gli1

Also drawn, without a connecting line: Smo; Sin3a; CCNB1

Genes and proteins (22): Gli1, Sufu, Dyrk1a, Ihh, Gas1, Ccnb1, Ptch2, Dhh, Crebbp, Cdk1, Gli3, Hhip, Ptch1, Shh, Igf2, Ski, Rab23, Stk36, Smo, Sap18, Gli2, Sin3a

Diagram labels: Accession Number: NetPath 10; cellmap:10; Receptor; Ligand; PM->EN; Molecule in the pathway; Proteins in a complex interaction; Enzyme complex; Molecular Association; (Protein-protein interaction); Reaction through unknown mechanisms/molecules; CY->NU; Autophosphorylation; Acetylation; Deacetylation; Glycosylation; Methylation; Demethylation; Palmitoylation; Phosphorylation; Dephosphorylation; Proteolytic cleavage; Sumoylation; Desumoylation; Ubiquitination; Deubiquitination; Activation; Inhibition; Recruitment; Control; Translocation; Cytoplasm; Extracellular; Endosome; Endoplasmic reticulum; Golgi apparatus; Mitochondrion; Nucleus; Plasma membrane
References:
- Mohler J (1988) Requirements for hedgehod, a segmental polarity gene, in patterning larval and adult cuticle of Drosophila. Genetics. PMID 3147217
- Lum L et al. (2004) The Hedgehog response network: sensors, switches, and routers. Science. PMID 15205520